Curated chemical-gene interactions, Comparative Toxicogenomics Database
Organism: Homo sapiens

The compound results in decreased activity of protein:
- TOP2A (PMID 27682608)

Compound: macrosporin (MeSH C058810)
